Pathway: archaeosine-tRNA biosynthesis
Organism: Pyrobaculum calidifontis (strain DSM 21063 / JCM 11548 / VA1)

Class: tRNA modification

Member: Archaeosine synthase, gene queF-L (Pcal_0221), UniProt A3MSP1, EC 2.6.1.-
  7-cyano-7-carbaguanosine(15) in tRNA + NH4(+) = archaeosine(15) in tRNA [RHEA:55400] PMID:28383498
  Evidence for the pathway: experimental (PMID:22032275)
